EC 3.2.1.74: glucan 1,4-beta-glucosidase (BRENDA) (part 2 of 4)
Reaction: (Glcbeta(1-4))r + H2O = (Glcbeta(1-4))r-1 + beta-D-glucopyranose

Substrates and products (continued):
- lichenan + H2O -> ? (315% activity compared to carboxymethylcellulose); uncultured bacterium [Bao 2011]
- n-heptyl-beta-D-glucopyranoside + H2O -> n-heptanol + D-glucose; Nakazawaea wickerhamii [Himmel 1986]
- n-hexyl-beta-D-glucopyranoside + H2O -> n-hexanol + D-glucose; Nakazawaea wickerhamii [Himmel 1986]
- n-octyl-beta-D-glucopyranoside + H2O -> n-octanol + D-glucose; Nakazawaea wickerhamii [Himmel 1986]
- n-pentyl-beta-D-glucopyranoside + H2O -> n-pentanol + D-glucose; Nakazawaea wickerhamii [Himmel 1986]
- o-nitrophenyl beta-D-glucopyranoside + H2O -> ?; Talaromyces funiculosus [Wood 1982]
- o-nitrophenyl-beta-D-galactopyranose + H2O -> o-nitrophenol + beta-D-galactopyranose; Clostridium cellulovorans, Clostridium cellulovorans ATCC 35296 [Kosugi 2006]
- oat spelt xylan + H2O -> ? (57% activity compared to carboxymethyl cellulose); Fervidobacterium islandicum [Jeong 2017]
- p-nitrophenol beta-D-cellobioside + H2O -> p-nitrophenol beta-D-glucopyranoside + D-glucose; Fibrobacter succinogenes subsp. succinogenes S85 [Qi 2008]
- p-nitrophenyl beta-D-lactoside + H2O -> ?; Irpex lacteus [Hamada 1999]
- p-nitrophenyl cellobioside + H2O -> p-nitrophenyl + glucose (p-nitrophenyl releasing after a lag period); Vibrio cholerae serotype O1, Vibrio cholerae serotype O1 E1 Tor N16961 [Park 2002]
- p-nitrophenyl glucoside + H2O -> p-nitrophenyl + glucose (p-nitrophenyl releasing with no lag period, no activity with p-nitrophenyl-?-(N-acetylgalactosamine), p-nitrophenyl-?-glucose-6-phosphate, p-nitrophenyl-(N-acetylglucosamine), p-nitrophenyl-di(N-acetylglucosamine), p-nitrophenyl-tri(N-acetylglucosamine)); Vibrio cholerae serotype O1 [Park 2002]
- p-nitrophenyl-beta-D-cellobiose + H2O -> p-nitrophenol + cellobioside; Clostridium cellulovorans [Kosugi 2006]
- p-nitrophenyl-beta-D-cellobioside + H2O -> D-glucose + p-nitrophenyl-beta-D-glucoside; Ruminococcus albus, Irpex lacteus, Ruminococcus flavefaciens, Ruminococcus flavefaciens FD-1, Pseudomonas fluorescens, Cellulomonas fimi [Ohmiya 1988a, Hamada 1999, Doerner 1994, Rixon 1992, Ware 1990, Gilkes 1988]
- p-nitrophenyl-beta-D-cellobioside + H2O => cellobiose + p-nitrophenol; Ruminococcus albus [Ohmiya 1988b]
- p-nitrophenyl-beta-D-cellotrioside + H2O -> D-glucose + p-nitrophenyl-beta-D-cellobioside + p-nitrophenyl-beta-D-cellotetraoside + p-nitrophenyl-beta-D-glucoside; Komagataeibacter xylinus, Komagataeibacter xylinus BPR2001 [Tahara 1998]
- p-nitrophenyl-beta-D-fucopyranoside + H2O -> p-nitrophenol + fucopyranose; Clostridium cellulovorans [Kosugi 2006]
- p-nitrophenyl-beta-D-glucopyranoside + H2O -> 4-nitrophenol + D-glucose; Nakazawaea wickerhamii, Ruminococcus albus, Komagataeibacter xylinus, Komagataeibacter xylinus BPR2001, Prevotella ruminicola [Himmel 1986, Ohmiya 1988a, Tahara 1998, Ware 1990, Wulff-Strobel 1995]
- p-nitrophenyl-beta-D-glucopyranoside + H2O -> 4-nitrophenol + D-glucose (product: when incubated with 100 mM substrate, products are also 4-nitrophenyl-beta-laminaribioside, 4-nitrophenyl-beta-cellobioside and 4-nitrophenyl-beta-gentiobioside); Hordeum vulgare [Hrmova 1998]
- p-nitrophenyl-cellobioside + H2O -> ?; Acetivibrio thermocellus [Schubot 2004]
- phenyl-beta-D-glucopyranoside + H2O -> phenol + D-glucose; Nakazawaea wickerhamii [Himmel 1986]
- phosphate acid swollen cellulose + H2O -> ? (10.7% activity compared to carboxymethylcellulose); uncultured bacterium [Bao 2011]
- prunasin + H2O -> D-mandelonitrile + beta-D-glucose; Prevotella ruminicola [Wulff-Strobel 1995]
- salicin + H2O -> ?; Ruminococcus albus, Ruminococcus albus AR67 [Ware 1990]
- sigmacell + H2O -> ?; Chaetomium globosum [El-Gindy 2003]
- sophorose + H2O -> ?; Nakazawaea wickerhamii, Talaromyces funiculosus [Himmel 1986, Wood 1982]
- sugarcane bagasse + H2O -> ?; Aspergillus fumigatus, Aspergillus fumigatus 155 v [Valino 2000]
- swollen cellulose + H2O -> cellobiose + cellotriose; Thermobifida fusca [Irwin 2000]
- trehalose + H2O -> ? (slight hydrolysis); Ruminococcus albus, Ruminococcus albus AR67 [Ware 1990]
- xylan + H2O -> ?; Thermoclostridium stercorarium, Cellulomonas fimi [Bronnenmeier 1991, Tesic 2007]
- xylo-oligosaccharides + H2O -> ?; Cellulomonas fimi [Tesic 2007]
- xylobiose + H2O -> ?; Nakazawaea wickerhamii [Himmel 1986]

Metals and ions:
- NaCl and KCl gives optimum results at 10 mM, at 37ºC, pH 6.5; Vibrio cholerae serotype O1 [Park 2002]
- divalent cations are not required for enzyme activation; Stereum hirsutum [Nguyen 2010]
- not affected by Mg2+; Fervidobacterium islandicum [Jeong 2017]
- not influenced by Zn2+, Ca2+, Mg2+ and Cu2+; Trichoderma virens [Zeng 2018]
- the addition of 5 mM Zn2+, Co2+ and Cu2+ has no statistical difference on enzyme activity; uncultured bacterium [Bao 2011]
- Ba2+ (122% activity at 5 mM); Fervidobacterium islandicum [Jeong 2017]
- Ca2+ (105.7% activity at 5 mM); Fervidobacterium islandicum [Jeong 2017]
- CaCl2 (5 mM, 107.3% activity compared to activity without addition of MgCl2, 1.25 mM 4-nitrophenyl beta-D-glucopyranoside as substrate, pH 4.6, 40°C); uncultured rumen bacterium [Bao 2012]
- CaCl2 (5 mM, 92.8% activity compared to activity without addition of MgCl2, 1.25 mM 4-nitrophenyl beta-D-glucopyranoside as substrate, pH 4.6, 42°C); uncultured rumen bacterium [Bao 2012]
- Co2+ (5 min at 50ºC, 1 mM, 103.0% of the relative activity without metal ions); Chaetomium globosum [El-Gindy 2003]
- Co2+ (5 min at 50ºC, 10 mM, 101.9% of the relative activity without metal ions); Chaetomium globosum [El-Gindy 2003]
- CoCl2 (5 mM, 79.2% activity compared to activity without addition of MgCl2, 1.25 mM 4-nitrophenyl beta-D-glucopyranoside as substrate, pH 4.6, 40°C); uncultured rumen bacterium [Bao 2012]
- CoCl2 (5 mM, 85.5% activity compared to activity without addition of MgCl2, 1.25 mM 4-nitrophenyl beta-D-glucopyranoside as substrate, pH 4.6, 42°C); uncultured rumen bacterium [Bao 2012]
- CuCl2 (5 mM, 79.5% activity compared to activity without addition of MgCl2, 1.25 mM 4-nitrophenyl beta-D-glucopyranoside as substrate, pH 4.6, 40°C); uncultured rumen bacterium [Bao 2012]
- CuCl2 (5 mM, 83.6% activity compared to activity without addition of MgCl2, 1.25 mM 4-nitrophenyl beta-D-glucopyranoside as substrate, pH 4.6, 42°C); uncultured rumen bacterium [Bao 2012]
- D-fructose (5 mM, 102.3% activity compared to activity without addition of MgCl2, 1.25 mM 4-nitrophenyl beta-D-glucopyranoside as substrate, pH 4.6, 42°C); uncultured rumen bacterium [Bao 2012]
- D-glucose (5 mM,82% activity compared to activity without addition of MgCl2, 1.25 mM 4-nitrophenyl beta-D-glucopyranoside as substrate, pH 4.6, 42°C); uncultured rumen bacterium [Bao 2012]
- D-xylose (5 mM, 106.3% activity compared to activity without addition of MgCl2, 1.25 mM 4-nitrophenyl beta-D-glucopyranoside as substrate, pH 4.6, 42°C); uncultured rumen bacterium [Bao 2012]
- Fe3+ (5 min at 50ºC, 1 mM, 105.5% of the relative activity without metal ions); Chaetomium globosum [El-Gindy 2003]
- Fe3+ (5 min at 50ºC, 10 mM, 103.6% of the relative activity without metal ions); Chaetomium globosum [El-Gindy 2003]
- Fe3+ (about 150% at 2.5 mM); Trichoderma virens [Zeng 2018]
- fructose (5 mM, 107.6% activity compared to activity without addition of MgCl2, 1.25 mM 4-nitrophenyl beta-D-glucopyranoside as substrate, pH 4.6, 40°C); uncultured rumen bacterium [Bao 2012]
- glucose (5 mM,24.5% activity compared to activity without addition of MgCl2, 1.25 mM 4-nitrophenyl beta-D-glucopyranoside as substrate, pH 4.6, 40°C); uncultured rumen bacterium [Bao 2012]
- MgCl2 (5 mM, 110.1% activity compared to activity without addition of MgCl2, 1.25 mM 4-nitrophenyl beta-D-glucopyranoside as substrate, pH 4.6, 40°C); uncultured rumen bacterium [Bao 2012]
- MgCl2 (5 mM, 96.5% activity compared to activity without addition of MgCl2, 1.25 mM 4-nitrophenyl beta-D-glucopyranoside as substrate, pH 4.6, 42°C); uncultured rumen bacterium [Bao 2012]
- Mn2+ (108.3% activity at 5 mM); Fervidobacterium islandicum [Jeong 2017]
- Mn2+ (5 min at 50ºC, 1 mM, 105.8% of the relative activity without metal ions); Chaetomium globosum [El-Gindy 2003]
- Mn2+ (5 min at 50ºC, 10 mM, 104.1% of the relative activity without metal ions); Chaetomium globosum [El-Gindy 2003]
- Mn2+ (about 160% at 2.5 mM); Trichoderma virens [Zeng 2018]
- MnCl2 (5 mM, 102.4% activity compared to activity without addition of MgCl2, 1.25 mM 4-nitrophenyl beta-D-glucopyranoside as substrate, pH 4.6, 42°C); uncultured rumen bacterium [Bao 2012]
- MnCl2 (5 mM, 112% activity compared to activity without addition of MgCl2, 1.25 mM 4-nitrophenyl beta-D-glucopyranoside as substrate, pH 4.6, 40°C); uncultured rumen bacterium [Bao 2012]
- MnCl2 (activity increased by 58%); Ruminiclostridium papyrosolvens [Sharmila 1998]
- Ni2+ (116.2% activity at 5 mM); Fervidobacterium islandicum [Jeong 2017]
- NiCl2 (5 mM, 76.7% activity compared to activity without addition of MgCl2, 1.25 mM 4-nitrophenyl beta-D-glucopyranoside as substrate, pH 4.6, 40°C); uncultured rumen bacterium [Bao 2012]
- NiCl2 (5 mM, 86.5% activity compared to activity without addition of MgCl2, 1.25 mM 4-nitrophenyl beta-D-glucopyranoside as substrate, pH 4.6, 42°C); uncultured rumen bacterium [Bao 2012]
- xylose (5 mM, 88% activity compared to activity without addition of MgCl2, 1.25 mM 4-nitrophenyl beta-D-glucopyranoside as substrate, pH 4.6, 40°C); uncultured rumen bacterium [Bao 2012]
- ZnSO4 (5 mM, 111.4% activity compared to activity without addition of MgCl2, 1.25 mM 4-nitrophenyl beta-D-glucopyranoside as substrate, pH 4.6, 40°C); uncultured rumen bacterium [Bao 2012]
- ZnSO4 (5 mM, 90.2% activity compared to activity without addition of MgCl2, 1.25 mM 4-nitrophenyl beta-D-glucopyranoside as substrate, pH 4.6, 42°C); uncultured rumen bacterium [Bao 2012]

Activators (+):
- calcium ions are not required for its function; Fibrobacter succinogenes subsp. succinogenes S85 [Qi 2008]
- thiol groups are not essential for catalytic activity, the enzyme is not affected by Tween 20; Stereum hirsutum [Nguyen 2010]
- wild type beta-glucosidase and its mutant S319C enhance activities of endo/exocellulase Cel9A on carboxymethyl cellulose and filter paper substrates; Thermobifida fusca [Chir 2011]
- ethanol (5% (v/v) ethanol increases the enzyme activity about 30%); Stereum hirsutum [Nguyen 2010]
- ethanol (5% (v/v), 158.4% activity compared to activity without addition of ethanol, 1.25 mM 4-nitrophenyl-beta-D-glucopyranoside as substrate, pH 4.6, 42°C); uncultured rumen bacterium [Bao 2012]
- methanol (5% (v/v) methanol increases the enzyme activity about 30%); Stereum hirsutum [Nguyen 2010]
- methanol (5% (v/v), 141% activity compared to activity without addition of methanol, 1.25 mM 4-nitrophenyl-beta-D-glucopyranoside as substrate, pH 4.6, 42°C); uncultured rumen bacterium [Bao 2012]

Inhibitors (-):
- Cel9D has 27% lower activity on medium-viscosity carboxymethyl cellulose compared to the activity on low-viscosity carboxymethyl cellulose. Is not inhibited by 10 mM EDTA; Fibrobacter succinogenes subsp. succinogenes S85 [Qi 2008]
- not inhibited by EDTA, N-ethylmaleimide, beta-mercaptoethanol or cysteine. Ca2+, Co2+, Mg2+, Mn2+, and Zn2+ have no inhibitory effect; Stereum hirsutum [Nguyen 2010]
- 1,2-anhydro-myo-inositol; Hordeum vulgare [Hrmova 1998]
- Ag+ (5 min at 50ºC, 10mM, 100.0% of inhibition; 5 min at 50ºC, 1 mM, 100.0% inhibition); Chaetomium globosum [El-Gindy 2003]
- Ca2+ (5 min at 50ºC, 10 mM, 15.9% inhibition; 5 min at 50ºC, 1 mM, 12.5% inhibition); Chaetomium globosum [El-Gindy 2003]
- Ca2+ (the exoglucanase activity is reduced by 5-10% in the presence of 5 mM Ca2+); uncultured bacterium [Bao 2011]
- CaCl2; Ruminiclostridium papyrosolvens [Sharmila 1998]
- Cd2+ (28.6% residual activity at 5 mM); Fervidobacterium islandicum [Jeong 2017]
- Co2+ (90% residual activity at 5 mM); Fervidobacterium islandicum [Jeong 2017]
- CoCl2; Ruminiclostridium papyrosolvens [Sharmila 1998]
- Cu2+; Ruminococcus albus, uncultured bacterium [Ohmiya 1988a, Ohmiya 1988b, Bao 2011]
- Cu2+ (34.7% residual activity at 5 mM); Fervidobacterium islandicum [Jeong 2017]
- Cu2+ (5 min at 50ºC, 10 mM, 72.0% inhibition; 5 min at 50ºC, 1 mM, 67.8% inhibition); Chaetomium globosum [El-Gindy 2003]
- Cu2+ (competitive inhibition, 26.7% residual activity at 10 mM); Stereum hirsutum [Nguyen 2010]
- CuCl2; Ruminiclostridium papyrosolvens [Sharmila 1998]
- D-cellobiose (competitive inhibition); Nakazawaea wickerhamii, Thermobifida fusca [Himmel 1986, Zhang 2000]
- D-glucono-1,5-lactone; Talaromyces funiculosus [Rao 1989, Wood 1982]
- D-glucose; Talaromyces funiculosus [Wood 1982]
- D-glucose (D-glucose inhibition is competitive for 4-nitrophenyl beta-D-glucopyranoside); Stereum hirsutum [Nguyen 2010]
- D-glucose (at 20 mM); Clostridium cellulovorans [Kosugi 2006]
- D-glucose (competitive inhibition); Nakazawaea wickerhamii [Himmel 1986]
- EDTA; Ruminiclostridium papyrosolvens [Sharmila 1998]
- EDTA (10% of enzyme inhibition at 20 mM, at 37ºC, pH 6.5); Vibrio cholerae serotype O1 [Park 2002]
- EDTA (17.6% residual activity at 5 mM); Fervidobacterium islandicum [Jeong 2017]
- EGTA (10% of enzyme inhibition at 20 mM, at 37ºC, pH 6.5); Vibrio cholerae serotype O1 [Park 2002]
- Fe2+ (69.1% residual activity at 5 mM); Fervidobacterium islandicum [Jeong 2017]
- Fe3+ (80.5% residual activity at 10 mM); Stereum hirsutum [Nguyen 2010]
- FeSO4; Ruminiclostridium papyrosolvens [Sharmila 1998]
- Hg2+; Ruminococcus albus [Ohmiya 1988a]
- Hg2+ (5 min at 50ºC, 10 mM, 100.0% inhibition; 5 min at 50ºC, 1 mM, 100.0% inhibition); Chaetomium globosum [El-Gindy 2003]
- Hg2+ (competitive inhibition, 4.3% residual activity at 10 mM); Stereum hirsutum [Nguyen 2010]
- Hg2+ (slight inhibition); Komagataeibacter xylinus [Tahara 1998]
- iodoacetoamide; Ruminococcus albus, Ruminiclostridium papyrosolvens [Ohmiya 1988a, Sharmila 1998, Ohmiya 1988b]
- KCl (25% of enzyme inhibition at 0.5 mM, at 37ºC, pH 6.5); Vibrio cholerae serotype O1 [Park 2002]
- Mg2+ (the exoglucanase activity is reduced by 5-10% in the presence of 5 mM Mg2+); uncultured bacterium [Bao 2011]
- MgCl2; Ruminiclostridium papyrosolvens [Sharmila 1998]
- N-bromosuccinimide; Komagataeibacter xylinus, Ruminiclostridium papyrosolvens [Tahara 1998, Sharmila 1998]
- Na+ (92.8% residual activity at 5 mM); Fervidobacterium islandicum [Jeong 2017]
- NaCl; Ruminiclostridium papyrosolvens [Sharmila 1998]
- NaCl (25% of enzyme inhibition at 0.5 mM, at 37ºC, pH 6.5); Vibrio cholerae serotype O1 [Park 2002]
- NH4Cl; Ruminiclostridium papyrosolvens [Sharmila 1998]
- Ni2+ (about 88% residual activity at 2.5 mM); Trichoderma virens [Zeng 2018]
- Ni2+ (the exoglucanase activity is reduced by 5-10% in the presence of 5 mM Ni2+); uncultured bacterium [Bao 2011]
- Nonidet P40; Ruminiclostridium papyrosolvens [Sharmila 1998]
- o-phthaldialdehyde; Thermomonospora sp. [Jagtap 2005]
- p-chloromercuribenzoate; Ruminococcus albus [Ohmiya 1988a, Ohmiya 1988b]
- SDS; Komagataeibacter xylinus [Tahara 1998]
- SDS (45.7% residual activity at 0.5% (w/v)); Fervidobacterium islandicum [Jeong 2017]
- Triton X-100 (98.6% residual activity at 0.5% (w/v)); Fervidobacterium islandicum [Jeong 2017]
- xylobiosyl-deoxynojirimycin (X2DNJ); Cellulomonas fimi [Tesic 2007]
- xylobiosyl-isofagomine (X2IF); Cellulomonas fimi [Tesic 2007]
- xylobiosyl-isofagomine lactam (X2IL); Cellulomonas fimi [Tesic 2007]
- Zn2+; Ruminococcus albus [Ohmiya 1988a, Ohmiya 1988b]
- Zn2+ (65.1% residual activity at 5 mM); Fervidobacterium islandicum [Jeong 2017]
- Zn2+ (the exoglucanase activity is reduced by 5-10% in the presence of 5 mM Zn2+); uncultured bacterium [Bao 2011]
- ZnSO4; Ruminiclostridium papyrosolvens [Sharmila 1998]

Ki:
- 0.00013 mM for xylobiosyl-isofagomine (wild type); Cellulomonas fimi [Tesic 2007]
- 0.00034 mM for xylobiosyl-isofagomine lactam (wild type); Cellulomonas fimi [Tesic 2007]
- 0.00039 mM for xylobiosyl-isofagomine (Q87M mutant); Cellulomonas fimi [Tesic 2007]
- 0.0012 mM for xylobiosyl-isofagomine (Q87Y mutant); Cellulomonas fimi [Tesic 2007]
- 0.0021 mM for xylobiosyl-isofagomine lactam (Q87M mutant); Cellulomonas fimi [Tesic 2007]
- 0.0058 mM for xylobiosyl-deoxynojirimycin (wild type); Cellulomonas fimi [Tesic 2007]
- 0.0071 mM for xylobiosyl-isofagomine (N44A mutant); Cellulomonas fimi [Tesic 2007]
- 0.011 mM for xylobiosyl-isofagomine lactam (Q87Y mutant); Cellulomonas fimi [Tesic 2007]
- 0.018 mM for xylobiosyl-deoxynojirimycin (Q87M mutant); Cellulomonas fimi [Tesic 2007]
- 0.024 mM for xylobiosyl-isofagomine lactam (N44A mutant); Cellulomonas fimi [Tesic 2007]
- 0.062 mM for xylobiosyl-deoxynojirimycin (Q87Y mutant); Cellulomonas fimi [Tesic 2007]
- 0.18 mM for xylobiosyl-deoxynojirimycin (N44A mutant); Cellulomonas fimi [Tesic 2007]
- 29 mM for D-glucose (in 100 mM sodium acetate buffer (pH 4.5), at 65°C); Stereum hirsutum [Nguyen 2010]

KM:
- Michaelis-Menten kinetic; Aspergillus niger [Bravo 2000]
- Walseth cellulose 10 mg/ml, cellopentaose 0.83 mg/ml, cellotriose 0.55 mg/ml, cellotriose 0.55 mg/ml; Talaromyces funiculosus [Rao 1989]
- cellobiose 15 mg/ml; Ruminiclostridium papyrosolvens [Sharmila 1998]
- laminarioligosaccharide degree of polymerization 2, 5.37, laminarioligosaccharide degree of polymerization 3, 2.77, laminarioligosaccharide degree of polymerization 4, 0.52; Hordeum vulgare [Hrmova 1998]
- 0.028 mM for cellohexaose; Pseudomonas fluorescens [Rixon 1992]
- 0.22 mM for 4-nitrophenyl beta-D-glucopyranoside (pH 4.6, 42°C); uncultured rumen bacterium [Bao 2012]
- 0.29 mM for cellohexaose; Hordeum vulgare [Hrmova 1998]
- 0.37 mM for cellopentaose; Talaromyces funiculosus [Wood 1982]
- 0.41 mM for cellopentaose; Hordeum vulgare [Hrmova 1998]
- 0.42 mM for p-nitrophenyl-beta-D-glucoside; Prevotella ruminicola [Wulff-Strobel 1995]
- 0.44 mM for cellotriose; Talaromyces funiculosus [Wood 1982]
- 0.45 mM for p-nitrophenyl glucoside (pH 6.5, at 37ºC); Vibrio cholerae serotype O1 [Park 2002]
- 0.461 mM for cellobiose (at 40ºC, pH 4.9); Aspergillus niger [Bravo 2000]
- 0.65 mM for alpha-cellulose (pH 5.0); Chaetomium globosum [El-Gindy 2003]
- 0.7 mM for p-nitrophenyl-beta-D-cellobioside; Ruminococcus albus, Cellulomonas fimi [Ware 1990, Gilkes 1988]
- 0.73 mM for cellohexaose; Fibrobacter succinogenes subsp. succinogenes S85 [Qi 2008]
- 0.77 mM for cellotetraose; Talaromyces funiculosus [Wood 1982]
- 0.77 mM for o-nitrophenyl beta-D-glucopyranoside; Talaromyces funiculosus [Wood 1982]
- 0.89 mM for cellotetraose; Hordeum vulgare [Hrmova 1998]
- 0.9 mM for cellopentaose; Fibrobacter succinogenes subsp. succinogenes S85 [Qi 2008]
- 0.97 mM for cellotriose; Hordeum vulgare [Hrmova 1998]
- 1.06 mM for 4-nitrophenyl beta-D-glucopyranoside (pH 4.6, 40°C); uncultured rumen bacterium [Bao 2012]
- 1.1 mM for cellotetraose; Clostridium cellulovorans [Kosugi 2006]
- 1.2 mM for cellobiose; Pseudomonas fluorescens [Rixon 1992]
- 1.21 mM for cellotetraose; Fibrobacter succinogenes subsp. succinogenes S85 [Qi 2008]
- 1.26 mM for cellobiose (at 50ºC, pH 4.9); Aspergillus niger [Bravo 2000]
- 1.5-2 mM for cellotriose; Fibrobacter succinogenes subsp. succinogenes S85 [Qi 2008]
- 1.7 mM for cellotriose; Clostridium cellulovorans [Kosugi 2006]
- 1.74 mM for 4-nitrophenyl beta-D-cellobioside (at 65°C in pH 5.5 citrate buffer); uncultured bacterium [Bao 2011]
- 10 mM for cellobiose; Talaromyces funiculosus [Wood 1982]
- 10.7 mM for gentiobiose; Prevotella ruminicola [Wulff-Strobel 1995]
- 12.5 mM for cellobiose; Ruminococcus albus [Ware 1990]
- 127 mM for cellulose (H3OP4 swollen); Talaromyces funiculosus [Wood 1982]
- 13.5 mM for cellobiose; Prevotella ruminicola [Wulff-Strobel 1995]
- 2.2 mM for p-nitrophenyl-beta-D-glucoside; Ruminococcus albus [Ohmiya 1988a]
- 2.5 mM for 4-nitrophenyl beta-D-glucopyranoside (in 100 mM sodium acetate buffer (pH 4.5), at 65°C); Stereum hirsutum [Nguyen 2010]
- 2.67 mM for cellobiose; Hordeum vulgare [Hrmova 1998]
- 2.8 mM for p-nitrophenyl-beta-D-glucopyranoside; Nakazawaea wickerhamii [Himmel 1986]
- 2.89 mM for cellobiose (at 60ºC, pH 4.9); Aspergillus niger [Bravo 2000]
- 2.9 mM for cellobiose; Clostridium cellulovorans [Kosugi 2006]
- 26 mM for cellobiose; Ruminococcus albus [Ohmiya 1988a]
- 28 mM for cellobiose; Fibrobacter succinogenes subsp. succinogenes S85 [Qi 2008]
- 3.12 mM for cellobiose (at 70ºC, pH 4.9); Aspergillus niger [Bravo 2000]
- 3.7 mM for cellotriose; Komagataeibacter xylinus [Tahara 1998]
- 4 mM for p-nitrophenyl-beta-D-glucopyranoside; Ruminococcus albus [Ware 1990]
- 5 mM for arbutin; Prevotella ruminicola [Wulff-Strobel 1995]
- 6 mM for cellopentaose; Ruminococcus albus [Ware 1990]
- 6.7 mM for cellotetraose; Ruminococcus albus [Ware 1990]
- 6.82 mM for cellobiose (value extrapolated to 70ºC); Aspergillus niger [Bravo 2000]
- 6.96 mM for cellobiose (pH 6.5, at 37ºC); Vibrio cholerae serotype O1 [Park 2002]
- 8.7 mM for cellotriose; Ruminococcus albus [Ware 1990]
- 86 mM for cellobiose (in 100 mM sodium acetate buffer (pH 4.5), at 65°C); Stereum hirsutum [Nguyen 2010]

kcat:
- 0.00039 s-1 for 2,4-dinitrophenol cellobiose (pH 5.5); Thermobifida fusca [Irwin 2000]
- 0.25 s-1 for cellobiose; Fibrobacter succinogenes subsp. succinogenes S85 [Qi 2008]
- 126.6 s-1 for 4-nitrophenyl beta-D-glucopyranoside (pH 4.6, 40°C); uncultured rumen bacterium [Bao 2012]
- 16.3 s-1 for cellohexaose; Fibrobacter succinogenes subsp. succinogenes S85 [Qi 2008]
- 16.4 s-1 for cellopentaose; Fibrobacter succinogenes subsp. succinogenes S85 [Qi 2008]
- 18.6 s-1 for cellotetraose; Fibrobacter succinogenes subsp. succinogenes S85 [Qi 2008]
- 203 s-1 for 4-nitrophenyl beta-D-glucopyranoside (pH 4.6, 42°C); uncultured rumen bacterium [Bao 2012]
- 281 s-1 for cellobiose (in 100 mM sodium acetate buffer (pH 4.5), at 65°C); Stereum hirsutum [Nguyen 2010]
- 32 s-1 for cellobiose; Trichoderma reesei [Schmid 1989]
- 4945 s-1 for 4-nitrophenyl beta-D-glucopyranoside (in 100 mM sodium acetate buffer (pH 4.5), at 65°C); Stereum hirsutum [Nguyen 2010]
- 6.21 s-1 for cellotriose; Fibrobacter succinogenes subsp. succinogenes S85 [Qi 2008]
- 69.6 s-1 for 4-nitrophenyl beta-D-cellobioside (at 65°C in pH 5.5 citrate buffer); uncultured bacterium [Bao 2011]
- 8 s-1 for Barley beta-glucan (at pH 6.0, temperature not specified in the publication); Paenibacillus curdlanolyticus [Sermsathanaswadi 2017]

kcat/KM:
- 11900 mM-1 s-1 for 4-nitrophenyl beta-D-glucopyranoside (pH 4.6, 40°C); uncultured rumen bacterium [Bao 2012]
- 40.1 mM-1 s-1 for 4-nitrophenyl beta-D-cellobioside (at 65°C in pH 5.5 citrate buffer); uncultured bacterium [Bao 2011]
- 915700 mM-1 s-1 for 4-nitrophenyl beta-D-glucopyranoside (pH 4.6, 42°C); uncultured rumen bacterium [Bao 2012]

Specific activity:
- 20.8 OD405/mg; Ruminococcus albus [Ohmiya 1988b]
- 840 U/mg; Komagataeibacter xylinus [Tahara 1998]
- cloned Cel48A, 0.068 µmol/min/µmol, filter paper, pH 5.5, at 50ºC, liquid assays; Thermobifida fusca [Irwin 2000]
- cloned Cel48A, 0.191 µmol/min/µmol, bacterial microcrystalline cellulose, pH 5.5, at 50ºC, liquid assays; Thermobifida fusca [Irwin 2000]
- cloned Cel48A, 0.288 µmol/min/µmol, swollen cellulose, pH 5.5, at 50ºC, thin-layer analysis; Thermobifida fusca [Irwin 2000]
- cloned Cel48A, 0.292 µmol/min/µmol, carboxymethyl cellulose, pH 5.5, at 50ºC, liquid assays; Thermobifida fusca [Irwin 2000]
- cloned Cel48A, 0.405 µmol/min/µmol, swollen cellulose, pH 5.5, at 50ºC, liquid assays; Thermobifida fusca [Irwin 2000]
- cloned Cel48A, approximately 16 µmol/min/µmol, cellotetraose, pH 5.5, at 50ºC, thin-layer analysis; Thermobifida fusca [Irwin 2000]
- cloned Cel48A, approximately 9 µmol/min/µmol, cellopentaose, pH 5.5, at 50ºC, thin-layer analysis; Thermobifida fusca [Irwin 2000]
- native Cel48A, 17.9 µmol/min/µmol, swollen cellulose, pH 5.5, at 50ºC; Thermobifida fusca [Irwin 2000]
- native Cel48A, 3.7 µmol/min/µmol, carboxymethyl cellulose, pH 5.5, at 50ºC; Thermobifida fusca [Irwin 2000]
- 0.0011 µmol/min/mg (P-42, cotton, pH 5, at 30ºC); Irpex lacteus [Hamada 2001]
- 0.0012 µmol/min/mg (P-42, avicel, pH 5, at 30ºC); Irpex lacteus [Hamada 2001]
- 0.0021 µmol/min/mg (P-42, bacterial cellulose, pH 5, at 30ºC); Irpex lacteus [Hamada 2001]
- 0.0037 µmol/min/mg; Thermoclostridium stercorarium [Bronnenmeier 1991]
- 0.0142 µmol/min/mg (Ex-1, cotton, pH 5, at 30ºC); Irpex lacteus [Hamada 2001]
- 0.0145 µmol/min/mg (Ex-1, bacterial cellulose, pH 5, at 30ºC); Irpex lacteus [Hamada 2001]
- 0.0209 µmol/min/mg (Ex-1, avicel, pH 5, at 30ºC); Irpex lacteus [Hamada 2001]
- 0.0243 µmol/min/mg (Ex-1, 4-methylumbelliferyl-beta-D-lactoside, pH 5, at 30ºC); Irpex lacteus [Hamada 2001]
- 0.0244 µmol/min/mg (P-42, 4-methylumbelliferyl-beta-D-lactoside, pH 5, at 30ºC); Irpex lacteus [Hamada 2001]
- 0.025 µmol/min/mg (cellulose MN300); Thermoclostridium stercorarium [Bronnenmeier 1991]
- 0.026 µmol/min/mg (Ex-1, carboxymethyl cellulose, pH 5, at 30ºC); Irpex lacteus [Hamada 2001]
- 0.03 µmol/min/mg (cellulose HBS); Thermoclostridium stercorarium [Bronnenmeier 1991]
- 0.0311 µmol/min/mg (P-42, carboxymethyl cellulose, pH 5, at 30ºC); Irpex lacteus [Hamada 2001]
- 0.038 µmol/min/mg (with avicel); Fibrobacter succinogenes subsp. succinogenes S85 [Qi 2008]
- 0.04 µmol/min/mg (using filter paper as substrate, at 60°C in pH 6.5 citrate buffer); uncultured bacterium [Bao 2011]
- 0.041 µmol/min/mg (avicel); Thermoclostridium stercorarium [Bronnenmeier 1991]
- 0.067 µmol/min/mg (crude enzyme from homogenate, using cellobiose as substrate, pH and temperature not specified in the publication); Gecarcoidea natalis [Allardyce 2010]
- 0.1 µmol/min/mg (37°C, pH 5.0, D-glucose production from cellulose, activity in crude-cell-free fungal extracts collected from fungal cultures on Miscanthus cell walls after 1 week); Exophiala sp. [Shrestha 2015]
- 0.102 µmol/min/mg (H3PO4 swollen avicel); Thermoclostridium stercorarium [Bronnenmeier 1991]
- 0.108 µmol/min/mg (HCl swollen avicel); Thermoclostridium stercorarium [Bronnenmeier 1991]
- 0.128 µmol/min/mg (celloheptaose); Thermoclostridium stercorarium [Bronnenmeier 1991]
- 0.2 µmol/min/mg (37°C, pH 5.0, D-glucose production from cellulose, activity in crude-cell-free fungal extracts collected from fungal cultures on Miscanthus cell walls after 4 weeks); Exophiala sp. [Shrestha 2015]
- 0.2 µmol/min/mg (37°C, pH 5.0, D-glucose production from cellulose, activity in crude-cell-free fungal extracts collected from fungal cultures on Miscanthus cell walls after 8 weeks); Chloridium sp. [Shrestha 2015]
- 0.2 µmol/min/mg (using avicel as substrate, at 60°C in pH 6.5 citrate buffer); uncultured bacterium [Bao 2011]
- 0.228 µmol/min/mg (after 3.4fold purification, using cellobiose as substrate, pH and temperature not specified in the publication); Gecarcoidea natalis [Allardyce 2010]
- 0.236 µmol/min/mg (cellohexaose); Thermoclostridium stercorarium [Bronnenmeier 1991]
- 0.25 µmol/min/mg (with amorphous cellulose); Fibrobacter succinogenes subsp. succinogenes S85 [Qi 2008]
- 0.275 µmol/min/mg (with carboxymethyl cellulose); Fibrobacter succinogenes subsp. succinogenes S85 [Qi 2008]
- 0.285 µmol/min/mg; Caldicellulosiruptor bescii [Zverlov 1998]
- 0.3 µmol/min/mg (37°C, pH 5.0, D-glucose production from cellulose, activity in crude-cell-free fungal extracts collected from fungal cultures on Miscanthus cell walls after 2 weeks); Exophiala sp. [Shrestha 2015]
- 0.3 µmol/min/mg (37°C, pH 5.0, D-glucose production from cellulose, activity in crude-cell-free fungal extracts collected from fungal cultures on Miscanthus cell walls after 4 weeks); Cladosporium sp., Fusarium sp. [Shrestha 2015]
- 0.323 µmol/min/mg (pH 6.5, at 37ºC); Vibrio cholerae serotype O1 [Park 2002]
- 0.34 µmol/min/mg (xylan); Thermoclostridium stercorarium [Bronnenmeier 1991]
- 0.35 µmol/min/mg (2-nitrophenyl beta-D-galactopyranoside as substrate, pH 4.6, 40°C); uncultured rumen bacterium [Bao 2012]
- 0.4 µmol/min/mg (37°C, pH 5.0, D-glucose production from cellulose, activity in crude-cell-free fungal extracts collected from fungal cultures on Miscanthus cell walls after 1 week); Phoma sp., Minimidochium sp. TMS-2011 [Shrestha 2015]
- 0.4 µmol/min/mg (37°C, pH 5.0, D-glucose production from cellulose, activity in crude-cell-free fungal extracts collected from fungal cultures on Miscanthus cell walls after 2 weeks); Fusarium sp., Minimidochium sp. TMS-2011 [Shrestha 2015]
- 0.42 µmol/min/mg (cellopentaose); Thermoclostridium stercorarium [Bronnenmeier 1991]
- 0.5 µmol/min/mg (37°C, pH 5.0, D-glucose production from cellulose, activity in crude-cell-free fungal extracts collected from fungal cultures on Miscanthus cell walls after 1 week); Cordyceps sp. [Shrestha 2015]
- 0.5 µmol/min/mg (37°C, pH 5.0, D-glucose production from cellulose, activity in crude-cell-free fungal extracts collected from fungal cultures on Miscanthus cell walls after 2 weeks); Chloridium sp. [Shrestha 2015]
- 0.6 µmol/min/mg (37°C, pH 5.0, D-glucose production from cellulose, activity in crude-cell-free fungal extracts collected from fungal cultures on Miscanthus cell walls after 2 weeks); Cladosporium sp. [Shrestha 2015]

References:
[Himmel 1986] Himmel, M.E.; Tucker, M.P.; Lastick, S.M.; Oh, K.K.; Fox, J.W.; Spindler, D.D.; Grohmann, K. Isolation and characterization of a 1,4-beta-D-glucan glucohydrolase from the yeast, Torulopsis wickerhamii (1986), J. Biol. Chem., 261, 12948-12955.
[Ohmiya 1988a] Ohmiya, K.; Shimizu, S. beta-Glucosidase from Ruminococcus albus (1988), Methods Enzymol., 160, 408-414.
[Rao 1989] Rao, M.; Mishra, C. Glucohydrolase from Penicillium funiculosum (1989), Appl. Microbiol. Biotechnol., 30, 130-134.
[Schmid 1989] Schmid, G.; Wandrey, C. Characterization of a cellodextrin glucohydrolase with soluble oligomeric substrates: Experimental results and modeling of concentration-time-course data (1989), Biotechnol. Bioeng., 33, 1445-1460.
[Wood 1982] Wood, T.M.; McCrae, S.I. Purification and some properties of a (1-4)-beta-D-glucan glucohydrolase associated with the cellulase from the fungus Penicillium funiculosum (1982), Carbohydr. Res., 110, 291-303.
[Tahara 1998] Tahara, N.; Tonouchi, N.; Yano, H.; Yoshinaga, F. Purification an characterization of exo-1,4-beta-glucosidase from Acetobacter xylinum BPR2001 (1998), J. Ferment. Bioeng., 85, 589-594.
[Hamada 1999] Hamada, N.; Ishikawa, K.; Fuse, N.; Kodaira, R.; Shimosaka, M.; Amano, Y.; Kanda, T.; Okazaki, M. Purification, characterization and gene analysis of exo-cellulase II (Ex-2) from the white rot basidiomycete Irpex lacteus (1999), J. Biosci. Bioeng., 87, 442-451.
[Doerner 1994] Doerner, K.C.; Gardner, R.M.; Schook, L.B.; Mackie, R.I.; White, B.A. Inhibition of the exo-beta-1,4-glucanase from Ruminococcus flavefaciens FD-1 by a specific monoclonal antibody (1994), Enzyme Microb. Technol., 16, 2-9.
[Zverlov 1998] Zverlov, V.; Mahr, S.; Riedel, K.; Bronnenmeier, K. Properties and gene structure of a bifunctional celluloytic enzyme (CelA) from the extreme thermophile 'Anaerocellum thermophilum' with separate glycosyl hydrolase family 9 and 48 catalytic domains (1998), Microbiology, 144, 457-465.
[Zhang 2000] Zhang, S.; Irwin, D.C.; Wilson, D.B. Site-directed mutation of noncatalytic residues of Thermobifida fusca exocellulase Cel6B (2000), Eur. J. Biochem., 267, 3101-3115.
[Hrmova 1998] Hrmova, M.; MacGregor, E.A.; Biely, P.; Stewart, R.J.; Fincher, G.B. Substrate binding and catalytic mechanism of a barley beta-D-glucosidase/(1,4)-beta-D-glucan exohydrolase (1998), J. Biol. Chem., 273, 11134-11143.
[Rixon 1992] Rixon, J.E.; Ferreira, L.M.A.; Durrant, A.J.; Laurie, J.I.; Hazlewood, G.O.; Gilbert, H.J. Characterization of the gene celD and its encoded product 1,4-beta-D-glucan glucohydrolase D from Pseudomonas fluorescens subsp. cellulosa (1992), Biochem. J., 285, 947-955.
[Sharmila 1998] Sharmila, T.; Sreeramulu, G.; Nand, K. Purification and characterization of beta-1,4-glucosidase from Clostridium papyrosolvens (1998), Biotechnol. Appl. Biochem., 27, 175-179.
[Ware 1990] Ware, C.E.; Lachke, A.H.; Gregg, K. Mode of action and substrate specificity of a purified exo-1,4-beta-D-glucosidase cloned from the cellulolytic bacterium Ruminococcus albus AR67 (1990), Biochem. Biophys. Res. Commun., 171, 777-786.
[Ohmiya 1988b] Ohmiya, K.; Shimizu, S. Cellobiosidase from Ruminococcus albus (1988), Methods Enzymol., 160, 391-398.
[Gilkes 1988] Gilkes, N.R.; Warren, A.J.; Miller Jr., R.C.; Kilburn, D.G. Precise excision of the cellulose binding domains from two Cellulomonas fimi cellulases by a homologous protease an the effect on catalysis (1988), J. Biol. Chem., 263, 10401-10407.
[Wulff-Strobel 1995] Wulff-Strobel, C.R.; Wilson, D.B. Cloning, sequencing, and characterization of a membrane-associated Prevotella ruminicola B14 beta-glucosidase with cellodextrinase and cyanoglycosidase activities (1995), J. Bacteriol., 177, 5884-5890.
[Bronnenmeier 1991] Bronnenmeier, K.; Rucknagel, K.P.; Staudenbauer, W.L. Purification and properties of a novel type of exo-1,4-beta-glucanase (avicelase II) from the cellulolytic thermophile Clostridium stercorarium (1991), Eur. J. Biochem., 200, 379-385.
[El-Gindy 2003] El-Gindy, A.A.; Saad, R.R.; Fawzi, E. Purification and some properties of exo-1,4-beta-glucanase from Chaetomium olivaceum (2003), Acta Microbiol. Pol., 52, 35-44.
[Schubot 2004] Schubot, F.D.; Kataeva, I.A.; Chang, J.; Shah, A.K.; Ljungdahl, L.G.; Rose, J.P.; Wang, B.C. Structural Basis for the exocellulase activity of the cellobiohydrolase CbhA from Clostridium thermocellum (2004), Biochemistry, 43, 1163-1170.
[Valino 2000] Valino, E.; Medina, I.; Dustet, J. Characterization and optimization of the exo beta 1-4 glucanase enzyme of the Aspergillus fumigatus 155 v cellulolytic fungus strain (2000), Cuban J. Agric. Sci., 34, 227-236.
[Bravo 2000] Bravo, V.; Paez, M.P.; Aoulad, M.; Reyes, A. The influence of temperature upon the hydrolysis of cellobiose by beta-1,4-glucosidases from Aspergillus niger (2000), Enzyme Microb. Technol., 26, 614-620.
[Irwin 2000] Irwin, D.C.; Zhang, S.; Wilson, D.B. Cloning, expression and characterization of a family 48 exocellulase, Cel48A, from Thermobifida fusca (2000), Eur. J. Biochem., 267, 4988-4997.
[Park 2002] Park, J.K.; Wang, L.X.; Patel, H.V.; Roseman, S. Molecular cloning and characterization of a unique beta-glucosidase from Vibrio cholerae (2002), J. Biol. Chem., 277, 29555-29560.
[Hamada 2001] Hamada, N.; Kodaira, R.; Nogawa, M.; Shinji, K.; Ito, R.; Amano, Y.; Shimosaka, M.; Kanda, T.; Okazaki, M. Role of cellulose-binding domain of exocellulase I from white rot basidiomycete Irpex lacteus (2001), J. Biosci. Bioeng., 91, 359-362.
[Jagtap 2005] Jagtap, S.; Rao, M. Purification and properties of a low molecular weight 1,4-beta-d-glucan glucohydrolase having one active site for carboxymethyl cellulose and xylan from an alkalothermophilic Thermomonospora sp (2005), Biochem. Biophys. Res. Commun., 329, 111-116.
[Kosugi 2006] Kosugi, A.; Arai, T.; Doi, R.H. Degradation of cellulosome-produced cello-oligosaccharides by an extracellular non-cellulosomal beta-glucan glucohydrolase, BglA, from Clostridium cellulovorans (2006), Biochem. Biophys. Res. Commun., 349, 20-23.
[Tesic 2007] Tesic, M.; Wicki, J.; Poon, D.K.; Withers, S.G.; Douglas, D.J. Gas phase noncovalent protein complexes that retain solution binding properties: Binding of xylobiose inhibitors to the beta-1, 4 exoglucanase from Cellulomonas fimi (2007), J. Am. Soc. Mass Spectrom., 18, 64-73.
[Qi 2008] Qi, M.; Jun, H.S.; Forsberg, C.W. Cel9D, an atypical 1,4-beta-D-glucan glucohydrolase from Fibrobacter succinogenes: characteristics, catalytic residues, and synergistic interactions with other cellulases (2008), J. Bacteriol., 190, 1976-1984.
[Nguyen 2010] Nguyen, N.P.; Lee, K.M.; Lee, K.M.; Kim, I.W.; Kim, Y.S.; Jeya, M.; Lee, J.K. One-step purification and characterization of a beta-1,4-glucosidase from a newly isolated strain of Stereum hirsutum (2010), Appl. Microbiol. Biotechnol., 87, 2107-2116.
[Chir 2011] Chir, J.L.; Wan, C.F.; Chou, C.H.; Wu, A.T. Hydrolysis of cellulose in synergistic mixtures of beta-glucosidase and endo/exocellulase Cel9A from Thermobifida fusca (2011), Biotechnol. Lett., 33, 777-782.
[Allardyce 2010] Allardyce, B.J.; Linton, S.M.; Saborowski, R. The last piece in the cellulase puzzle: the characterisation of beta-glucosidase from the herbivorous gecarcinid land crab Gecarcoidea natalis (2010), J. Exp. Biol., 213, 2950-2957.
[Bao 2011] Bao, L.; Huang, Q.; Chang, L.; Zhou, J.; Lu, H. Screening and characterization of a cellulase with endocellulase and exocellulase activity from yak rumen metagenome (2011), J. Mol. Catal. B, 73, 104-110.
[Bao 2012] Bao, L.; Huang, Q.; Chang, L.; Sun, Q.; Zhou, J.; Lu, H. Cloning and characterization of two beta-glucosidase/xylosidase enzymes from yak rumen metagenome (2012), Appl. Biochem. Biotechnol., 166, 72-86.
[Shrestha 2015] Shrestha, P.; Ibanez, A.B.; Bauer, S.; Glassman, S.I.; Szaro, T.M.; Bruns, T.D.; Taylor, J,W. Fungi isolated from Miscanthus and sugarcane: biomass conversion, fungal enzymes, and hydrolysis of plant cell wall polymers (2015), Biotechnol. Biofuels, 8, 38.
[Zeng 2018] Zeng, R.; Hu, Q.; Yin, X.Y.; Huang, H.; Yan, J.B.; Gong, Z.W.; Yang, Z.H. Cloning a novel endo-1,4-beta-D-glucanase gene from Trichoderma virens and heterologous expression in E. coli (2018), AMB Express, 6, 108 .
[Sermsathanaswadi 2017] Sermsathanaswadi, J.; Baramee, S.; Tachaapaikoon, C.; Pason, P.; Ratanakhanokchai, K.; Kosugi, A. The family 22 carbohydrate-binding module of bifunctional xylanase/beta-glucanase Xyn10E from Paenibacillus curdlanolyticus B-6 has an important role in lignocellulose degradation (2017), Enzyme Microb. Technol., 96, 75-84 .
[Jeong 2017] Jeong, W.S.; Seo, D.H.; Jung, J.H.; Jung, D.H.; Lee, D.W.; Park, Y.S.; Park, C. Enzymatic characteristics of a highly thermostable beta-(1-4)-glucanase from Fervidobacterium islandicum AW-1 (KCTC 4680) (2017), J. Microbiol. Biotechnol., 27, 271-276 .